SynGO synapse annotation of Eif3d
Organism: Mus musculus
Type: Gene Ontology causal activity model
Rationale: The protein co-purifies with post-synaptic densities in a purification scheme starting from juvenile mouse hippocampus, and is identified by mass spectrometry. - The protein is listed in Sup.Table S12 tab "other fractions". 19/09/2018 Pim - Protein mentioned on row 1338 of Suppl.Table.12. Experimental description: "juvenile mouse hippocampus"

Annotated activities:
1. activity of Eif3d [cell fractionation, mass spectrometry: PMID 25211037]
   occurs in: synapse (part of hippocampal formation) [PMID 25211037]

Gene products: Eif3d